A lipid-related gene of Saccharomyces cerevisiae S288c (LIPID MAPS Proteome Database).

Similarity: Belongs to the OSBP family. {ECO:0000305}.
Similarity: Contains 1 PH domain. {ECO:0000255 PROSITE- ProRule:PRU00145}.
Subcellular Location: Cytoplasm {ECO:0000269 PubMed:11408574, ECO:0000269 PubMed:12727870}. Note=Enriched at the cell periphery in a SCS2-dependent manner.
GO function: 1-phosphatidylinositol binding (ISS); lipid binding (IDA); oxysterol binding (ISS); sterol transporter activity (IDA)
GO process: endocytosis (IGI); ER to Golgi ceramide transport (IMP); exocytosis (IGI); invasive growth in response to glucose limitation (IGI); karyogamy involved in conjugation with cellular fusion (IGI); maintenance of cell polarity (IGI); positive regulation of phosphatase activity (IDA); pseudohyphal growth (IMP); sterol transport (IDA)
GO component: cortical endoplasmic reticulum (IDA); cytoplasm (IDA); integral component of membrane (IEA)
Domains: GOLD; Oxysterol-binding protein; Oxysterol-binding protein, conserved site; Pleckstrin homology domain; Pleckstrin homology-like domain

Name of this entry: OSH3, oxysterol-binding protein related protein OSH3 (Saccharomyces cerevisiae S288c).